# pyruvate kinase

Organism: Saccharomyces cerevisiae S288C

## Reactions catalysed
Adenosine triphosphate + Pyruvic acid <=> Adenosine diphosphate + Phosphoenolpyruvic acid

## Subunits
pyruvate kinase I (PYK1, UniProt P00549), EC 2.7.1.40
Pyruvate kinase 2 (PYK2, UniProt P52489), EC 2.7.1.40. May be used by cells under conditions in which the level of glycolytic flux is very low.